Pathway: L-lysine biosynthesis via DAP pathway
Organism: Bordetella avium (strain 197N)

Class: Amino-acid biosynthesis

Sub-pathway: LL-2,6-diaminopimelate from (S)-tetrahydrodipicolinate (succinylase route)
Step 1 of 3: 2,3,4,5-tetrahydropyridine-2,6-dicarboxylate N-succinyltransferase, gene dapD (BAV1421), UniProt Q2L2J5, EC 2.3.1.117
  (S)-2,3,4,5-tetrahydrodipicolinate + succinyl-CoA + H2O = (S)-2-succinylamino-6-oxoheptanedioate + CoA [RHEA:17325]
  Location: Cytoplasm
  Evidence for the pathway: by sequence model
Step 3 of 3: Succinyl-diaminopimelate desuccinylase, gene dapE (BAV1420), UniProt Q2L2J6, EC 3.5.1.18
  N-succinyl-(2S,6S)-2,6-diaminopimelate + H2O = (2S,6S)-2,6-diaminopimelate + succinate [RHEA:22608]
  Cofactors: Zn(2+), Co(2+)
  Evidence for the pathway: by sequence model
